Creatinine
Clarias gariepinus, Comparative Toxicogenomics Database, MeSH D003404

Effects on cell and tissue processes:
- Biological Products inhibits the reaction [[Chlorpyrifos results in decreased creatinine metabolic process] which results in increased abundance of Creatinine], in Serum (PMID 32500495)
- [Chlorpyrifos results in decreased creatinine metabolic process] which results in increased abundance of Creatinine, in Serum (PMID 32500495)
